slc2a1b (ZFIN:ZDB-GENE-090915-1)
Organism: Danio rerio
Type: Gene Ontology causal activity model

Annotated activities:
- slc2a1b has D-glucose transmembrane transporter activity [direct assay: PMID 21123760]
- slc2a1b acts causally upstream of or within sprouting angiogenesis [mutant phenotype: PMID 25384978]